Organism: Bacillus mycoides (strain KBAB4) (Bacillus weihenstephanensis)

Sub-pathway: CTP from UDP
Step 2 of 2: CTP synthase, gene pyrG (BcerKBAB4_5136), UniProt A9VSD6, EC 6.3.4.2
  UTP + L-glutamine + ATP + H2O = CTP + L-glutamate + ADP + phosphate + 2 H(+) [RHEA:26426]
  L-glutamine + H2O = L-glutamate + NH4(+) [RHEA:15889]
  UTP + NH4(+) + ATP = CTP + ADP + phosphate + 2 H(+) [RHEA:16597]
  Regulation: Allosterically activated by GTP, when glutamine is the substrate; GTP has no effect on the reaction when ammonia is the substrate. The allosteric effector GTP functions by stabilizing the protein conformation that binds the tetrahedral intermediate(s) formed during glutamine hydrolysis. Inhibited by the product CTP, via allosteric rather than competitive inhibition.
  Evidence for the pathway: by sequence model

Pathway: CTP biosynthesis via de novo pathway (pyrimidine metabolism) in Bacillus mycoides (strain KBAB4) (Bacillus weihenstephanensis).
